A KEGG ortholog group

Reactions catalysed
* Palmitoyl-CoA + L-Carnitine <=> CoA + L-Palmitoylcarnitine (R01923)

Pathways
* Fatty acid degradation (map00071)
* Fatty acid metabolism (map01212)
* PPAR signaling pathway (map03320)
* Thermogenesis (map04714)
* Diabetic cardiomyopathy (map05415)

Diseases
* Disorders of mitochondrial fatty-acid oxidation (H00525)
* Secondary hyperammonemia (H01400)
* Carnitine palmitoyltransferase II deficiency (H01982)
* Infection-induced acute encephalopathy (H02536)
* Disorders of carnitine transport and the carnitine cycle (H02596)

Functional classification
* Enzymes > 2. Transferases > 2.3  Acyltransferases > 2.3.1  Transferring groups other than aminoacyl groups > 2.3.1.21  carnitine O-palmitoyltransferase

This ortholog is carnitine O-palmitoyltransferase 2.
KEGG ortholog K08766
Symbol: CPT2
EC: 2.3.1.21

Genes in model organisms
* Homo sapiens (human): CPT2
* Mus musculus (house mouse): Cpt2
* Drosophila melanogaster (fruit fly): CPT2
* Caenorhabditis elegans (nematode): cpt-2
* Rattus norvegicus (rat): Cpt2
* Danio rerio (zebrafish): cpt2

Cross-references
* GO: 0004095

References
* Finocchiaro G et al. cDNA cloning, sequence analysis, and chromosomal localization of the gene for human carnitine palmitoyltransferase. Proc Natl Acad Sci U S A 88:661-5 (1991) PMID:1988962
